Leukotriene A4 biosynthesis in Rattus norvegicus (Rat)

Class: Lipid metabolism

Member: Polyunsaturated fatty acid 5-lipoxygenase, gene Alox5, UniProt P12527, EC 1.13.11.-, 1.13.11.34
  (5Z,8Z,11Z,14Z)-eicosatetraenoate + O2 => leukotriene A4 + H2O [RHEA:32307]
  18-HEPE + O2 => (5S)-hydroperoxy-18-hydroxy-(7E,9E,11Z,14Z,16E)-eicosapentaenoate [RHEA:48860]
  (18R)-hydroxy-(5Z,8Z,11Z,14Z,16E)-eicosapentaenoate + O2 => (5S)-hydroperoxy-(18R)-hydroxy-(6E,8Z,11Z,14Z,16E)-eicosapentaenoate [RHEA:51968]
  (18S)-hydroxy-(5Z,8Z,11Z,14Z,16E)-eicosapentaenoate + O2 => (5S)-hydroperoxy-(18S)-hydroxy-(6E,8Z,11Z,14Z,16E)-eicosapentaenoate [RHEA:50204]
  (5S)-hydroperoxy-(18S)-hydroxy-(6E,8Z,11Z,14Z,16E)-eicosapentaenoate => (5S,6S)-epoxy-(18S)-hydroxy-(7E,9E,11Z,14Z,16E)-eicosapentaenoate + H2O [RHEA:39107]
  (5S)-hydroperoxy-(18R)-hydroxy-(6E,8Z,11Z,14Z,16E)-eicosapentaenoate => (5S,6S)-epoxy-(18R)-hydroxy-(7E,9E,11Z,14Z,16E)-eicosapentaenoate + H2O [RHEA:50268]
  (5S)-hydroperoxy-18-hydroxy-(7E,9E,11Z,14Z,16E)-eicosapentaenoate => (5S,6S)-epoxy-18-hydroxy-(7E,9E,11Z,14Z,16E)-eicosapentaenoate + H2O [RHEA:50844]
  (5Z,8Z,11Z,14Z)-eicosatetraenoate + O2 => (5S)-hydroperoxy-(6E,8Z,11Z,14Z)-eicosatetraenoate [RHEA:17485]
  (15S)-hydroxy-(5Z,8Z,11Z,13E)-eicosatetraenoate + O2 => (5S)-hydroperoxy-(15S)-hydroxy-(6E,8Z,11Z,13E)-eicosatetraenoate [RHEA:48624]
  (5S)-hydroperoxy-(6E,8Z,11Z,14Z)-eicosatetraenoate => leukotriene A4 + H2O [RHEA:17961]
  (5Z,8Z,11Z,14Z)-eicosatetraenoate + O2 => (8S)-hydroperoxy-(5Z,9E,11Z,14Z)-eicosatetraenoate [RHEA:38675]
  (5Z,8Z,11Z,14Z)-eicosatetraenoate + O2 => (12S)-hydroperoxy-(5Z,8Z,10E,14Z)-eicosatetraenoate [RHEA:10428]
  (5Z,8Z)-eicosadienoate + O2 = (5S)-hydroperoxy-(6E,8Z)-eicosadienoate [RHEA:62644]
  (12S)-hydroxy-(5Z,8Z,10E,14Z)-eicosatetraenoate + O2 = (5S)-hydroperoxy-(12S)-hydroxy-(6E,8Z,10E,14Z)-eicosatetraenoate [RHEA:62648]
  (5Z,8Z,11Z,14Z,17Z)-eicosapentaenoate + O2 => (5S)-hydroperoxy-(6E,8Z,11Z,14Z,17Z)-eicosapentaenoate [RHEA:62600]
  (4Z,7Z,10Z,13Z,16Z,19Z)-docosahexaenoate + O2 => (14S)-hydroperoxy-(4Z,7Z,10Z,12E,16Z,19Z)-docosahexaenoate [RHEA:41332]
  (4Z,7Z,10Z,13Z,16Z,19Z)-docosahexaenoate + O2 => (7S)-hydroperoxy-(4Z,8E,10Z,13Z,16Z,19Z)-docosahexaenoate [RHEA:64668]
  (4Z,7Z,10Z,13Z,16Z,19Z)-docosahexaenoate + O2 => (17S)-hydroperoxy-(4Z,7Z,10Z,13Z,15E,19Z)-docosahexaenoate [RHEA:50840]
  (5S)-hydroperoxy-(6E,8Z,11Z,14Z,17Z)-eicosapentaenoate => leukotriene A5 + H2O [RHEA:85591]
  Cofactors: Fe cation
  Location: Cytoplasm. Nucleus matrix. Nucleus membrane; Peripheral membrane protein. Cytoplasm, perinuclear region. Cytoplasm, cytosol. Nucleus envelope. Nucleus intermembrane space
  Evidence for the pathway: by similarity
